An enzyme

[Reaction]
- ATP + 1D-myo-inositol 1,4,5-trisphosphate = ADP + 1D-myo-inositol 1,3,4,5-tetrakisphosphate

[Reactions in KEGG]
- ATP + D-myo-Inositol 1,4,5-trisphosphate <=> ADP + 1D-myo-Inositol 1,3,4,5-tetrakisphosphate (R03433)

[Substrates]
- ATP; 1D-myo-inositol 1,4,5-trisphosphate

[Products]
- ADP; 1D-myo-inositol 1,3,4,5-tetrakisphosphate

[Pathways]
- Inositol phosphate metabolism (map00562)
- Metabolic pathways (map01100)

This enzyme is inositol-trisphosphate 3-kinase.
EC 2.7.1.127
Class: Transferases > Transferring phosphorus-containing groups > Phosphotransferases with an alcohol group as acceptor
Systematic name: ATP:1D-myo-inositol-1,4,5-trisphosphate 3-phosphotransferase
Also called: 1D-myo-inositol-trisphosphate 3-kinase; Ins(1,4,5)P3 3-kinase

[Comment]
- Activated by Ca2+. Three isoforms have been shown to exist [3].

[Orthologs]
- 1D-myo-inositol-triphosphate 3-kinase (ITPK, K00911): human ITPKA, ITPKB, ITPKC

[History]
- EC 2.7.1.127 created 1989, modified 2002

[References]
- Hansen CA et al. Formation and metabolism of inositol 1,3,4,5-tetrakisphosphate in liver. J Biol Chem 261:8100-3 (1986) PMID:3487541
- Irvine RF et al. The inositol tris/tetrakisphosphate pathway--demonstration of Ins(1,4,5)P3 3-kinase activity in animal tissues. Nature 320:631-4 (1986) PMID:3010126
- Irvine RF and Schell MJ. Back in the water: the return of the inositol phosphates. Nat Rev Mol Cell Biol 2:327-38 (2001) PMID:11331907
